Regulon: GntR regulon
Species: Corynebacterium efficiens YS-314
Database: RegPrecise 3
Biological process: Gluconate utilization
Effector: Gluconate
Regulator family: GntR/Others
Regulator locus tag: CE2422
Regulog: GntR - Corynebacteriaceae
Regulator type: Transcription factor
Regulation mode: repressor, activator
Size: 9 genes in 5 operons
Method: comparative genomics reconstruction; positions are relative to the first gene's start codon

Regulated operons:
Operon gntK
  Site: TATGATATTACCATT at -135 (score 4.9)
  gntK (CE2384): Gluconokinase (EC 2.7.1.12)
Operon tkt-tal-zwf-opcA-devB
  Site: TTTGGTAATACTTTT at -233 (score 5)
  tkt (CE1694): Transketolase (EC 2.2.1.1)
  tal (CE1695): Transaldolase (EC 2.2.1.2)
  zwf (CE1696): Glucose-6-phosphate 1-dehydrogenase (EC 1.1.1.49)
  opcA (CE1697): Glucose-6-P dehydrogenase subunit
  devB (CE1698): 6-phosphogluconolactonase (EC 3.1.1.31)
Operon gntR
  Site: AATGGTAATCACATT at -41 (score 4)
  gntR (CE2422): Gluconate utilization transcriptional regulator GntR, GntR family
Operon gnd
  Site: AATGATATTACCTTT at -46 (score 5.1)
  gnd (CE1588): 6-phosphogluconate dehydrogenase, decarboxylating (EC 1.1.1.44)
Operon gntP
  Site: ATAGATCATACTATT at -59 (score 4.8)
  gntP (CE0611): Gluconate permease
